Relations of Homo sapiens (11Z)-3-oxoicosa-11-enoyl-CoA(4-) in HumanCyc, through Pathway Commons
The pairs below are inferred automatically from reactions and complexes. Any citations are for those, not for the pair itself.

(11Z)-3-oxoicosa-11-enoyl-CoA(4-) is produced from malonyl-CoA(5-); oleoyl-CoA(4-).